DDT
Pusa hispida, Comparative Toxicogenomics Database, MeSH D003634

DDT results in increased expression of protein:
- CYP1A (PMID 12469777)
